SynGO synapse annotation of Kcnmb4
Organism: Rattus norvegicus
Type: Gene Ontology causal activity model
Rationale: Electrophysiological characterisation of BK beta4 subunits overexposed in Oocytes with patch-clamp. rule: NAS_MFCC-BP rationale: Protein has voltage-gated ion channel activity and is localized in the presynaptic membrane (show with high-resolution technique). The inference to term 'voltage-gated ion channel activity involved in regulation of presynaptic membrane potential (GO:0099508)' is trivial and non-controversial. Pinf_CC: [Q9ESK8] SyNGO ID 1447 (PMID:19321803, EM). Experimental description: The rb4 and the rat BKCa channel a-subunit (rSlo) cDNAs were subcloned into pGH vector for expression in Xenopus oocytes.
Gene products: Kcnmb4

Annotated activities:
1. voltage-gated monoatomic ion channel activity involved in regulation of presynaptic membrane potential, enabled by Kcnmb4 [author statement without traceable support, cell-based assay, over expression analysis, patch-clamp recording: PMID 15111404]